AGPAT1: pathway-derived functional interactions
Reactome functional interaction network. Organism: Homo sapiens.

- AGPAT1 is acted on by [expression control] IRF3.